Magi3 (MGI:MGI:1923484)
Organism: Mus musculus
Type: Gene Ontology causal activity model

Annotated activities:
- Magi3 has frizzled binding; input Fzd7 [physical interaction: PMID 15195140]
- Magi3 has frizzled binding; input Fzd4 [physical interaction: PMID 15195140]
- Magi3 acts causally upstream of or within positive regulation of JUN kinase activity [genetic interaction: PMID 15195140]
- Magi3 has protein binding; input Vangl2 [physical interaction: PMID 15195140]
Other statements:
- Magi3 (located in cell-cell junction) [direct assay: PMID 15195140]